A human disease entry

Genes
  (FVH1) PAX6 (paired box 6)
  (FVH2) SLC38A8 (solute carrier family 38 member 8)
  (FVH3) AHR (aryl hydrocarbon receptor)

Pathways
  Glutamatergic synapse (hsa04724)
  Signaling pathways regulating pluripotency of stem cells (hsa04550)

Networks
  Neuroactive ligand signaling (nt06544)

This disease is Foveal hypoplasia.
KEGG disease H01256
Category: Nervous system disease

Foveal hypoplasia (FVH) is characterized by absence or abnormal foveomacular reflex, unclear definition of the foveomacular area, and presence of capillaries running abnormally close to the macula. It can be isolated or associated with presenile cataract. The mutations in the PAX6 gene have been described in foveal hypoplasia. Recently, it has been reported that recessive mutations in SLC38A8 cause foveal hypoplasia.

Classification
  Human diseases in ICD-11 classification > 20 Developmental anomalies > Structural developmental anomalies primarily affecting one body system > Structural developmental anomalies of the eye, eyelid or lacrimal apparatus > LA13  Structural developmental anomalies of the posterior segment of eye
  Pathway-based classification of diseases > Signal transduction > nt06544  Neuroactive ligand signaling

Cross-references
  ICD-11: LA13.8
  MeSH: C565005
  OMIM: 136520 609218 620958

References
  Vincent A et al. Variable expressivity of ocular associations of foveal hypoplasia in a family. Eye (Lond) 23:1735-9 (2009) doi:10.1038/eye.2009.180
  Azuma N et al. PAX6 missense mutation in isolated foveal hypoplasia. Nat Genet 13:141-2 (1996) PMID:8640214 [FVH1]
  Poulter JA et al. Recessive mutations in SLC38A8 cause foveal hypoplasia and optic nerve misrouting without albinism. Am J Hum Genet 93:1143-50 (2013) PMID:24290379 [FVH2]
  Mayer AK et al. Homozygous stop mutation in AHR causes autosomal recessive foveal hypoplasia and infantile nystagmus. Brain 142:1528-1534 (2019) PMID:31009037 [FVH3]
